DTMP biosynthesis via salvage pathway in Sinorhizobium fredii (strain NBRC 101917 / NGR234)

Class: Pyrimidine metabolism

Sub-pathway: dTMP from thymine
Step 1 of 2: Thymidine phosphorylase, gene deoA (NGR_c34550), UniProt C3MBH0, EC 2.4.2.4
  thymidine + phosphate = 2-deoxy-alpha-D-ribose 1-phosphate + thymine [RHEA:16037]
  Evidence for the pathway: by sequence model
